Pcare (MGI:MGI:2385061)
GO-CAM causal activity model. Organism: Mus musculus.

Annotated activities:
- Pcare has no recorded molecular function [no data found: GO_REF:0000015]
- Pcare acts causally upstream of or within photoreceptor cell outer segment organization [mutant phenotype: PMID 25616964]
- Pcare acts causally upstream of or within detection of light stimulus involved in visual perception [sequence orthology: PMID 20398886]
- Pcare acts causally upstream of or within protein localization to photoreceptor outer segment [mutant phenotype: PMID 25616964]
Other statements:
- Pcare (located in cilium) [sequence orthology: GO_REF:0000008]
- Pcare (located in photoreceptor inner segment (part of retinal cone cell)) [direct assay: PMID 25616964]
- Pcare (located in photoreceptor inner segment (part of retinal rod cell)) [direct assay: PMID 25616964]
- Pcare (located in photoreceptor outer segment (part of retinal cone cell)) [direct assay: PMID 25616964]